Isopentenyl diphosphate biosynthesis via DXP pathway in Salmonella newport (strain SL254)

Class: Isoprenoid biosynthesis

Sub-pathway: isopentenyl diphosphate from 1-deoxy-D-xylulose 5-phosphate
Step 2 of 6: 2-C-methyl-D-erythritol 4-phosphate cytidylyltransferase, gene ispD (SNSL254_A3136), UniProt B4T457, EC 2.7.7.60
  2-C-methyl-D-erythritol 4-phosphate + CTP + H(+) = 4-CDP-2-C-methyl-D-erythritol + diphosphate [RHEA:13429]
  Evidence for the pathway: by sequence model
Step 4 of 6: 2-C-methyl-D-erythritol 2,4-cyclodiphosphate synthase, gene ispF (SNSL254_A3135), UniProt B4T456, EC 4.6.1.12
  4-CDP-2-C-methyl-D-erythritol 2-phosphate = 2-C-methyl-D-erythritol 2,4-cyclic diphosphate + CMP [RHEA:23864]
  Cofactors: a divalent metal cation
  Evidence for the pathway: by sequence model
Step 5 of 6: 4-hydroxy-3-methylbut-2-en-1-yl diphosphate synthase (flavodoxin), gene ispG (SNSL254_A2718), UniProt B4T0P9, EC 1.17.7.3
  (2E)-4-hydroxy-3-methylbut-2-enyl diphosphate + oxidized [flavodoxin] + H2O + 2 H(+) = 2-C-methyl-D-erythritol 2,4-cyclic diphosphate + reduced [flavodoxin] [RHEA:43604]
  Cofactors: [4Fe-4S] cluster
  Function: Converts 2C-methyl-D-erythritol 2,4-cyclodiphosphate (ME-2,4cPP) into 1-hydroxy-2-methyl-2-(E)-butenyl 4-diphosphate.
  Evidence for the pathway: by sequence model
Step 6 of 6: 4-hydroxy-3-methylbut-2-enyl diphosphate reductase, gene ispH (SNSL254_A0053), UniProt B4T6H5, EC 1.17.7.4
  isopentenyl diphosphate + 2 oxidized [2Fe-2S]-[ferredoxin] + H2O = (2E)-4-hydroxy-3-methylbut-2-enyl diphosphate + 2 reduced [2Fe-2S]-[ferredoxin] + 2 H(+) [RHEA:24488]
  dimethylallyl diphosphate + 2 oxidized [2Fe-2S]-[ferredoxin] + H2O = (2E)-4-hydroxy-3-methylbut-2-enyl diphosphate + 2 reduced [2Fe-2S]-[ferredoxin] + 2 H(+) [RHEA:24825]
  Cofactors: [4Fe-4S] cluster
  Function: Catalyzes the conversion of 1-hydroxy-2-methyl-2-(E)-butenyl 4-diphosphate (HMBPP) into a mixture of isopentenyl diphosphate (IPP) and dimethylallyl diphosphate (DMAPP). Acts in the terminal step of the DOXP/MEP pathway for isoprenoid precursor biosynthesis.
  Evidence for the pathway: by sequence model
